Type: complex
Organism: Homo sapiens

Curated causal relations that act on it:
- PABPC1 (Polyadenylate-binding protein 1) up-regulates the activity of [this complex] by binding.
  Evidence (PMID 30209168; Homo sapiens): The binding of PABP to mRNA poly(A) tails is followed by interactions with eukaryotic initiation factor (eIF4G) and other translation factors, including eIF4E, to constitute a translation initiation complex, which mediates cellular mRNA circularization and enhances cap-dependent translation by facilitating ribosome recycling
- EIF4A2 (Eukaryotic initiation factor 4A-II) is a component of [this complex].
  Evidence (PMID 11408474; Homo sapiens, kidney): Eif4a interacts with a scaffold protein, eif4g, to form complexes that also contain the cap-binding protein eif4e, which binds the cap structure (m7gpppn_) at the 5_-end of the mrna. These complexes are termed eif4f.
- EIF4E (Eukaryotic translation initiation factor 4E) is a component of [this complex].
  Evidence (PMID 11408474; Homo sapiens): Eif4a interacts with a scaffold protein, eif4g, to form complexes that also contain the cap-binding protein eif4e, which binds the cap structure (m7gpppn_) at the 5_-end of the mrna. These complexes are termed eif4f.
- EIF4G1 (Eukaryotic translation initiation factor 4 gamma 1) is a component of [this complex].
  Evidence (PMID 11408474; Homo sapiens, kidney): Eif4a interacts with a scaffold protein, eif4g, to form complexes that also contain the cap-binding protein eif4e, which binds the cap structure (m7gpppn_) at the 5_-end of the mrna. These complexes are termed eif4f.

Regulated entity: eIF4F_complex
Identifier: SIGNOR-C44
Members: EIF4E, EIF4G1, EIF4A2